# ERCC8
Type: protein
Organism: Homo sapiens
Identifier: Q13216
Protein name: DNA excision repair protein ERCC-8

Targets:
- ERCC8 up-regulates the activity of RAD23B (indirect). PMID 24086043
- ERCC8 destabilizes ERCC6 by ubiquitination. PMID 16751180